Curated chemical-gene interactions, Comparative Toxicogenomics Database
Organism: Homo sapiens

The compound affects the activity of protein:
- CYP3A4 (PMID 30259074)

The compound results in decreased activity of protein:
- CYP4F2 (PMID 30259074)

The compound results in decreased activity of protein alternative form:
- CYP4F3 (PMID 30259074)

Interactions in context:
- the compound inhibits the reaction [CYP4F2 protein results in increased hydroxylation of Arachidonic Acid] (PMID 30259074)
- the compound inhibits the reaction [CYP4F3 protein alternative form results in increased hydroxylation of Arachidonic Acid] (PMID 30259074)

Compound: rubiarbonone C (MeSH C000654633)
